ATP-dependent helicase Lhr and Lhr-like helicase
KEGG ortholog K03724
Symbol: lhr
EC: 5.6.2.6, 5.6.2.4

[Functional classification]
  KEGG Orthology (KO) > Brite Hierarchies > Protein families: genetic information processing > DNA repair and recombination proteins
  Enzymes > 5. Isomerases > 5.6  Isomerases altering macromolecular conformation > 5.6.2  Enzymes altering nucleic acid conformation > 5.6.2.4  DNA 3'-5' helicase
  Enzymes > 5. Isomerases > 5.6  Isomerases altering macromolecular conformation > 5.6.2  Enzymes altering nucleic acid conformation > 5.6.2.6  RNA 3'-5' helicase
  DNA repair and recombination proteins > Prokaryotic type > Other factors with a suspected DNA repair function > DNA helicases

[Genes in model organisms]
  Escherichia coli K-12 MG1655: lhr
  Mycobacterium tuberculosis H37Rv: lhr
  Pseudomonas aeruginosa PAO1: PA3272

[Cross-references]
  COG: COG1201
  GO: 0033679

[References]
  Reuven NB et al. The gene for the longest known Escherichia coli protein is a member of helicase superfamily II. J Bacteriol 177:5393-400 (1995) PMID:7559321
